Organism: Microcystis aeruginosa (strain NIES-843 / IAM M-2473)

Member: 1,4-dihydroxy-2-naphthoyl-CoA hydrolase, gene MAE_08510, UniProt B0JQL4, EC 3.1.2.28
  1,4-dihydroxy-2-naphthoyl-CoA + H2O = 1,4-dihydroxy-2-naphthoate + CoA + H(+) [RHEA:26309]
  Function: Catalyzes the hydrolysis of 1,4-dihydroxy-2-naphthoyl-CoA (DHNA-CoA) to 1,4-dihydroxy-2-naphthoate (DHNA), a reaction involved in phylloquinone (vitamin K1) biosynthesis.
  Evidence for the pathway: by sequence model
Member: 2-succinyl-5-enolpyruvyl-6-hydroxy-3-cyclohexene-1-carboxylate synthase, gene menD (MAE_26640), UniProt B0JII8, EC 2.2.1.9
  isochorismate + 2-oxoglutarate + H(+) = 5-enolpyruvoyl-6-hydroxy-2-succinyl-cyclohex-3-ene-1-carboxylate + CO2 [RHEA:25593]
  Cofactors: Mg(2+), Mn(2+), thiamine diphosphate
  Evidence for the pathway: by sequence model

Pathway: phylloquinone biosynthesis (cofactor biosynthesis) in Microcystis aeruginosa (strain NIES-843 / IAM M-2473).
